glucosylceramidase (EC 3.2.1.45): catalytic mechanism

Acid beta-glucosidase (GCase) is a 497 amino acid membrane-associated lysosomal exo-beta-glucosidase, whose defective activity leads to the Gaucher disease. GCase cleaves the beta-glucosidic linkage of its major, natural substrate, glucosylceramide, as well as synthetic beta-glucosides. The 497 amino acid mature glycoprotein is derived from 517- or 536- amino acid precursors containing leader sequences that are removed during transit through the endoplasmic reticulum membrane. Cotranslational glycosylation occurs at four out of the five N-glycosylation sites. This glycosylation is essential for the development of the catalytically active enzyme. The catalytic cycle of GCase is dependent on the conformational changes during the transition state. Binding of effectors to specific sites of the enzyme induce the necessary changes required to active the enzyme.
Reference protein: Lysosomal acid glucosylceramidase, GBA1 (P04062) of Homo sapiens (Human)
Reaction: beta-D-glucosyl-N-acylsphingosine (CHEBI:22801) + water (CHEBI:15377) => D-glucopyranose (CHEBI:4167) + N-acylsphingosine (CHEBI:52639)

Catalytic residues:
- Asn409 (Asn370 in PDB 2f61 chain B, CATH 3.20.20.80): 
- Glu274 (Glu235 in PDB 2f61 chain B, CATH 3.20.20.80): activator, increase nucleophilicity, promote heterolysis, proton acceptor, proton donor
- Glu379 (Glu340 in PDB 2f61 chain B, CATH 3.20.20.80): covalently attached, nucleofuge, nucleophile
- Cys381 (Cys342 in PDB 2f61 chain B, CATH 3.20.20.80): electrostatic stabiliser

Mechanism proposal 1 (rating 3 of 3): The mechanism begins with Glu274 acting as an acid protonating the glycosidic bond, this promotes its cleavage. this leads to the formation of an oxy-carbonium ion which can be attacked by the nucleophile Glu379, forming an enzyme-substrate intermediate. Glu274 then acts as a base activating a water molecule which hydrolyses the intermediate.
Step 1. The glycosidic linkage is cleaved upon protonation by Glu274 and an oxy-carbonium ion is formed.
Step 2. Glu379 attacks the oxy-carbonium ion forming an enzyme-substrate intermediate.
Step 3. Glu274 activates a water molecule which hydrolyses the intermediate.
Chemical components: bimolecular nucleophilic addition, intermediate terminated, overall product formed, native state of enzyme regenerated, hydrolysis, bimolecular nucleophilic substitution, heterolysis, overall reactant used, intermediate formation, proton transfer
References: Human acid beta-glucosidase. Use of inhibitory and activating monoclonal antibodies to investigate the enzyme's catalytic mechanism and saposin A and C binding sites. (PMID:1714449); Analyses of Variant Acid beta-Glucosidases: EFFECTS OF GAUCHER DISEASE MUTATIONS (PMID:16293621); Participation of asparagine 370 and glutamine 235 in the catalysis by acid beta-glucosidase: the enzyme deficient in Gaucher disease. (PMID:19217815)
